MNXR204216: reaction in the MetaNetX namespace

Reaction: alpha-maltohexaose + maltose = alpha-maltoheptaose + D-glucose
Mass and charge balanced.
Compounds:
- alpha-maltohexaose (MNXM1093344; chebi:61953), C36H62O31, charge 0, SMILES OC[C@H]1O[C@H](O[C@H]2[C@H](O)[C@@H](O)[C@@H](O[C@H]3[C@H](O)[C@@H](O)[C@@H](O[C@H]4[C@H](O)[C@@H](O)[C@@H](O[C@H]5[C@H](O)[C@@H](O)[C@@H](O[C@H]6[C@H](O)[C@@H](O)[C@@H](O)O[C@@H]6CO)O[C@@H]5CO)O[C@@H]4CO)O[C@@H]3CO)O[C@@H]2CO)[C@H](O)[C@@H](O)[C@@H]1O
- maltose (named as in the source reaction)
- alpha-maltoheptaose (MNXM1104130; chebi:61954), C42H72O36, charge 0, SMILES OC[C@H]1O[C@H](O[C@H]2[C@H](O)[C@@H](O)[C@@H](O[C@H]3[C@H](O)[C@@H](O)[C@@H](O[C@H]4[C@H](O)[C@@H](O)[C@@H](O[C@H]5[C@H](O)[C@@H](O)[C@@H](O[C@H]6[C@H](O)[C@@H](O)[C@@H](O[C@H]7[C@H](O)[C@@H](O)[C@@H](O)O[C@@H]7CO)O[C@@H]6CO)O[C@@H]5CO)O[C@@H]4CO)O[C@@H]3CO)O[C@@H]2CO)[C@H](O)[C@@H](O)[C@@H]1O
- D-glucose (MNXM1364061; chebi:4167), C6H12O6, charge 0, SMILES OC[C@H]1OC(O)[C@H](O)[C@@H](O)[C@@H]1O

The same reaction in each source database:
- VMH AMALT4: Maltose + Maltohexaose => D-glucose + maltoheptaose
